Organism: Homo sapiens
Source: Vesiclepedia, tissue

Members (5181):
MPI, MPO, MPP1, MPP7, MPST, MPV17, MPZ, MPZL1, MRAS, MRC2, MRE11, MRGPRF, MRI1, MROH1, MROH2B, MRPL1, MRPL10, MRPL11, MRPL12, MRPL13, MRPL14, MRPL15, MRPL18, MRPL19, MRPL2, MRPL20, MRPL21, MRPL22, MRPL27, MRPL28, MRPL30, MRPL37, MRPL39, MRPL4, MRPL40, MRPL41, MRPL44, MRPL45, MRPL48, MRPL49, MRPL50, MRPL53, MRPL57, MRPL58, MRPL9, MRPS11, MRPS15, MRPS16, MRPS17, MRPS18B
MRPS2, MRPS21, MRPS22, MRPS23, MRPS24, MRPS26, MRPS28, MRPS30, MRPS33, MRPS34, MRPS35, MRPS5, MRPS6, MRPS9, MRRF, MRTO4, MSH2, MSH3, MSH6, MSI2, MSLN, MSMO1, MSMP, MSN, MSRA, MST1R, MT-ATP6, MT-CO2, MT-CYB, MT-ND1, MT-ND4, MTA1, MTA2, MTAP, MTCH2, MTDH, MTHFD1, MTHFD2, MTHFR, MTHFS, MTMR2, MTMR8, MTOR, MTR, MTREX, MTSS2, MTX1, MUC1, MUC13, MUC16
MUC4, MUC5AC, MVB12A, MVB12B, MVK, MVP, MX1, MX2, MXRA5, MXRA7, MXRA8, MYADM, MYBBP1A, MYCBP, MYCBP2, MYDGF, MYG1, MYH10, MYH11, MYH14, MYH9, MYL10, MYL12A, MYL3, MYL4, MYL6, MYL6B, MYL9, MYO10, MYO15B, MYO18A, MYO1A, MYO1B, MYO1C, MYO1D, MYO1E, MYO1F, MYO1G, MYO5B, MYO5C, MYO6, MYO9B, MYOF, MYOM1, MYORG, MYOZ2, MYZAP, MZB1, MZT2A, NAA15
NAA16, NAA25, NAA38, NAA40, NAALADL1, NADK2, NADSYN1, NAE1, NAGA, NAGK, NAGLU, NAMPT, NANP, NAP1L1, NAP1L4, NAPA, NAPEPLD, NAPG, NAPRT, NASP, NAT10, NAT2, NAXD, NAXE, NBEA, NBEAL2, NCAM1, NCAM2, NCAPD2, NCAPG, NCAPH, NCBP1, NCCRP1, NCDN, NCF1, NCK1, NCK2, NCKAP1, NCKAP1L, NCL, NCLN, NCOA4, NCOA5, NCR3LG1, NCS1, NCSTN, NDE1, NDFIP1, NDFIP2, NDNF
NDRG1, NDRG2, NDRG3, NDRG4, NDUFA10, NDUFA12, NDUFA13, NDUFA2, NDUFA4, NDUFA5, NDUFA6, NDUFA7, NDUFA8, NDUFA9, NDUFAB1, NDUFAF2, NDUFAF3, NDUFAF4, NDUFB1, NDUFB10, NDUFB11, NDUFB3, NDUFB4, NDUFB5, NDUFB6, NDUFB7, NDUFB8, NDUFB9, NDUFC2, NDUFS1, NDUFS2, NDUFS3, NDUFS6, NDUFS7, NDUFS8, NDUFV1, NDUFV2, NEB, NECAP2, NECTIN1, NECTIN3, NECTIN4, NEDD1, NEDD4, NEDD4L, NEDD8, NEFL, NEFM, NEGR1, NEK6
NEK9, NELFB, NELL2, NENF, NEO1, NES, NEU1, NEU3, NEXN, NF1, NF2, NFYC, NGDN, NGFR, NHERF1, NHERF2, NHLRC2, NHLRC3, NHP2, NHSL1, NHSL3, NIBAN1, NIBAN2, NID1, NID2, NIF3L1, NIFK, NINJ1, NINJ2, NIP7, NIPSNAP2, NIPSNAP3A, NKD1, NKRF, NLE1, NLGN1, NLGN4X, NLN, NLRP1, NLRP2, NLRX1, NME1, NME2, NME2P1, NME3, NME4, NMES1, NMRAL1, NMT1, NMT2
NMU, NNMT, NNT, NOB1, NOC2L, NOC3L, NOC4L, NOL11, NOL3, NOL6, NOLC1, NOM1, NOMO1, NOMO3, NONO, NOP10, NOP16, NOP2, NOP56, NOP58, NOSTRIN, NOTCH2, NOTCH3, NOTUM, NPC1, NPC2, NPDC1, NPEPPS, NPLOC4, NPM1, NPM3, NPNT, NPR1, NPR2, NPR3, NPTN, NPTX1, NPTX2, NPW, NPY1R, NQO1, NQO2, NR2C2AP, NR3C1, NRAC, NRAS, NRBF2, NRBP1, NRDC, NRN1
NRP1, NRP2, NSDHL, NSF, NSFL1C, NSMCE1, NSMCE2, NSUN2, NSUN5, NSUN6, NT5C, NT5C2, NT5C3A, NT5DC1, NT5E, NTMT1, NTN1, NTN4, NTPCR, NTS, NTSR1, NUBP2, NUCB1, NUCB2, NUDC, NUDCD1, NUDCD2, NUDT1, NUDT12, NUDT16, NUDT16L1, NUDT21, NUDT3, NUDT4, NUDT5, NUDT9, NUMA1, NUP107, NUP133, NUP153, NUP155, NUP160, NUP188, NUP205, NUP210, NUP210L, NUP214, NUP35, NUP37, NUP43
NUP54, NUP62, NUP85, NUP93, NUP98, NUTF2, NXF1, NXN, OAF, OARD1, OAS1, OAS2, OAS3, OASL, OAT, OCA2, OCC1, OCIAD1, OCLN, OGDH, OLA1, OLFM2, OLFM4, OLFML2A, OLFML2B, OLFML3, OLR1, OPA1, OPA3, OPLAH, OPTN, OR10A5, OR2K2, OR2T6, OR3A3, OR4A16, OR51F2, OR52B4, OR5B3, OR5P3, OR5V1, OR6C74, ORAI1, ORMDL1, ORMDL3, OSBP, OSBPL11, OSBPL3, OSBPL8, OSBPL9
OSCP1, OSGEP, OSM, OSMR, OSTC, OSTF1, OSTM1, OTOF, OTUB2, OTUD5, OTUD7B, OTULIN, OVCA2, OXCT1, OXSR1, OXTR, P2RX7, P2RY2, P2RY4, P2RY8, P3H1, P3H2, P4HA2, P4HB, PA2G4, PAAF1, PABPC1, PABPC3, PABPC4, PABPN1, PACC1, PACSIN1, PACSIN2, PACSIN3, PADI2, PADI3, PAF1, PAFAH1B1, PAFAH1B3, PAFAH2, PAG1, PAH, PAICS, PAIP1, PAK4, PALD1, PALLD, PALM, PALS1, PALS2
PAM, PAM16, PANK4, PANX1, PAPLN, PAPOLB, PAPPA, PAPSS1, PAPSS2, PARD3, PARP1, PARP12, PARP14, PARP4, PARP9, PARVA, PARVB, PARVG, PATL1, PAWR, PAXX, PBDC1, PBK, PBLD, PBOV1, PBX4, PBXIP1, PC, PCBD1, PCBP1, PCBP2, PCBP3, PCDH1, PCDH12, PCDH18, PCDHB16, PCDHB3, PCID2, PCK2, PCLO, PCM1, PCMT1, PCNP, PCOLCE, PCOLCE2, PCSK1, PCSK1N, PCSK6, PCSK9, PCTP
PCYOX1, PCYOX1L, PCYT2, PDAP1, PDCD10, PDCD2L, PDCD4, PDCD5, PDCD6, PDCD6IP, PDCD7, PDCL3, PDE12, PDE1A, PDE1C, PDE3B, PDE5A, PDE6C, PDE6D, PDE8B, PDGFC, PDGFRB, PDGFRL, PDHA1, PDHB, PDHX, PDIA5, PDIA6, PDK3, PDLIM1, PDLIM2, PDLIM4, PDLIM5, PDLIM7, PDP1, PDRG1, PDS5A, PDS5B, PDZD11, PDZD2, PDZK1IP1, PEA15, PEBP1, PECAM1, PEF1, PEG10, PELI1, PELI2, PELO, PELP1
PES1, PEX11B, PFAS, PFDN1, PFDN2, PFDN4, PFDN5, PFDN6, PFKFB2, PFKFB3, PFKM, PFN2, PGAM1, PGAM4, PGAM5, PGAP6, PGD, PGK1, PGK2, PGLS, PGLYRP3, PGM1, PGM2L1, PGM3, PHACTR4, PHB1, PHB2, PHF10, PHF14, PHF5A, PHF6, PHGDH, PHKB, PHLDA1, PHLDA2, PHLDA3, PHPT1, PHYHIPL, PI15, PI4KA, PICALM, PIGK, PIGR, PIGU, PIK3AP1, PIK3C2A, PIK3CG, PIK3R1, PIK3R3, PIK3R4
PIN1, PIN4, PIP, PIP4K2A, PIP4K2B, PIP4K2C, PIP4P1, PIP4P2, PIP5K1A, PIP5K1B, PIP5K1C, PIPOX, PIPSL, PITHD1, PITPNA, PITPNB, PITRM1, PKLR, PKM, PKN1, PKN2, PKP1, PKP2, PKP3, PKP4, PLA1A, PLA2G2A, PLA2G2D, PLA2G4A, PLAA, PLAAT3, PLAC8, PLAT, PLAUR, PLBD1, PLBD2, PLCB3, PLCD1, PLCD3, PLCG1, PLCG2, PLCL1, PLD1, PLD2, PLD3, PLD5, PLEC, PLEK, PLEK2, PLEKHA4
PLEKHA5, PLEKHB2, PLEKHF2, PLEKHO2, PLEKHS1, PLG, PLGRKT, PLIN2, PLK1, PLOD1, PLOD2, PLOD3, PLP1, PLP2, PLPBP, PLPP1, PLPP2, PLPP3, PLS1, PLSCR1, PLSCR3, PLSCR4, PLTP, PLXNA1, PLXNA2, PLXNA4, PLXNB1, PLXNB2, PLXNB3, PLXNC1, PLXND1, PM20D2, PMEL, PML, PMM2, PMPCA, PMPCB, PNMA2, PNN, PNPT1, PNRC1, PODXL, PODXL2, POF1B, POGLUT3, POLD1, POLD2, POLDIP2, POLE, POLE3
POLE4, POLR1A, POLR1B, POLR1D, POLR2B, POLR2C, POLR2E, POLR2I, POLR2J, POLR2L, POLR3A, POLR3B, POLR3C, POLR3H, POMP, PON2, POP1, POP7, POSTN, POTEE, PPA1, PPA2, PPAN, PPARG, PPCS, PPFIA1, PPFIBP1, PPFIBP2, PPIA, PPIB, PPIC, PPIF, PPIH, PPIL2, PPIL3, PPIL4, PPIP5K1, PPL, PPM1B, PPM1F, PPME1, PPOX, PPP1CA, PPP1CB, PPP1CC, PPP1R12A, PPP1R14A, PPP1R14B, PPP1R16A, PPP1R16B
PPP1R18, PPP1R7, PPP2CB, PPP2R1A, PPP2R2A, PPP2R5C, PPP2R5D, PPP2R5E, PPP3CA, PPP3R1, PPP4C, PPP4R2, PPP5C, PPP6C, PPT1, PRAF2, PRC1, PRCP, PRDX1, PRDX2, PRDX3, PRDX4, PREB, PRELP, PREP, PREX1, PREX2, PRF1, PRG4, PRICKLE2, PRIM1, PRIM2, PRKAA1, PRKACA, PRKACB, PRKACG, PRKAG1, PRKAR1B, PRKAR2B, PRKCA, PRKCB, PRKCSH, PRKD3, PRKDC, PRKG1, PRKRA, PRMT1, PRNP, PROCR, PROM1
PROM2, PROS1, PROSER2, PRPF3, PRPF38A, PRPF4, PRPF40A, PRPF6, PRPF8, PRPS1, PRPSAP1, PRPSAP2, PRR15L, PRR7, PRRC1, PRSS2, PRSS21, PRSS23, PRSS3, PRSS35, PRSS8, PRTFDC1, PRTN3, PRUNE2, PRXL2A, PRXL2B, PSAT1, PSCA, PSEN1, PSENEN, PSIP1, PSMA1, PSMA2, PSMA3, PSMA5, PSMA6, PSMA7, PSMB1, PSMB10, PSMB2, PSMB3, PSMB4, PSMB5, PSMB6, PSMB7, PSMB8, PSMB9, PSMC1, PSMC3, PSMC4
PSMD1, PSMD10, PSMD11, PSMD12, PSMD13, PSMD14, PSMD2, PSMD3, PSMD4, PSMD5, PSMD6, PSMD7, PSMD8, PSMD9, PSME1, PSME2, PSME3, PSME4, PSMG1, PSMG2, PSMG4, PSPC1, PSPH, PSTPIP2, PTBP1, PTBP3, PTCD3, PTCH1, PTDSS1, PTER, PTGDR2, PTGDS, PTGES, PTGES3, PTGFRN, PTGIS, PTGR1, PTGS1, PTGS2, PTHLH, PTK2, PTK7, PTMA, PTMS, PTN, PTP4A1, PTPA, PTPN11, PTPN12, PTPN14
PTPN2, PTPN23, PTPN6, PTPRA, PTPRB, PTPRC, PTPRD, PTPRE, PTPRF, PTPRG, PTPRH, PTPRK, PTPRM, PTPRS, PTPRU, PTPRZ1, PTRH2, PTTG1IP, PUF60, PUM3, PURA, PUS3, PUS7, PVALB, PVR, PXDN, PXDNL, PXK, PXN, PYCARD, PYCR1, PYCR2, PYCR3, PYGB, PYGL, PYGM, PYM1, QARS1, QDPR, QNG1, QPRT, QSOX1, QTRT1, QTRT2, RAB10, RAB11A, RAB11B, RAB11FIP5, RAB12, RAB13
RAB14, RAB17, RAB18, RAB1A, RAB1B, RAB21, RAB22A, RAB23, RAB24, RAB25, RAB27A, RAB27B, RAB2A, RAB31, RAB32, RAB34, RAB35, RAB36, RAB38, RAB39A, RAB3A, RAB3B, RAB3D, RAB3GAP2, RAB43, RAB4A, RAB4B, RAB5A, RAB5B, RAB5C, RAB6A, RAB6C, RAB7A, RAB7B, RAB8A, RAB8B, RAB9A, RABAC1, RABGEF1, RABGGTB, RABL6, RAC1, RAC2, RAC3, RACGAP1, RACK1, RAD21, RAD23A, RAD23B, RAD50
RAD54B, RADIL, RAE1, RAI14, RALA, RALB, RALY, RANBP1, RANBP10, RANBP6, RANBP9, RANGAP1, RANGRF, RAP1A, RAP1B, RAP1GDS1, RAP2A, RAP2B, RAP2C, RAPH1, RARRES1, RARRES2, RASA1, RASA2, RASA3, RASAL3, RBBP4, RBBP7, RBM15, RBM25, RBM27, RBM28, RBM3, RBM39, RBM4, RBM8A, RBMX, RBP1, RBX1, RCC1, RCC2, RCL1, RCN1, RCN2, RCOR1, RCOR3, RDH10, RDH11, RDX, RECK
RECQL, REG4, RELA, RELL1, RELT, RENBP, REP15, REPIN1, RER1, RETREG3, RETSAT, REXO2, RFC4, RFC5, RFTN1, RGN, RGS10, RGS17, RGS19, RGS20, RGS4, RHAG, RHBDD2, RHBDF1, RHBDF2, RHEB, RHOA, RHOBTB3, RHOC, RHOD, RHOF, RHOG, RHOH, RHOQ, RHOV, RHOXF2, RIC8A, RICTOR, RIDA, RIF1, RIGI, RIMOC1, RIN1, RIOK1, RIOK2, RIOX2, RIPOR1, RLBP1, RMDN1, RMDN3
RMI2, RMND1, RNASE4, RNASEH2A, RNASEH2B, RNASEH2C, RNASET2, RND3, RNF11, RNF13, RNF130, RNF149, RNF20, RNF213, RNF40, RNF43, RNF7, RNH1, RNMT, RNPEP, RNPS1, RO60, ROBO1, ROBO2, ROCK1, ROCK2, ROMO1, ROR1, ROR2, ROS1, RP2, RPA1, RPA2, RPA3, RPAP1, RPE, RPF2, RPIA, RPL10, RPL10A, RPL11, RPL12, RPL13A, RPL15, RPL17, RPL18, RPL18A, RPL19, RPL21, RPL23A
RPL24, RPL26L1, RPL27, RPL27A, RPL29, RPL3, RPL30, RPL32, RPL34, RPL35, RPL35A, RPL36, RPL36A, RPL36AL, RPL37A, RPL38, RPL4, RPL5, RPL6, RPL7, RPL7A, RPL7L1, RPL8, RPL9P8, RPLP0, RPLP0P6, RPLP1, RPLP2, RPN2, RPP14, RPRD1B, RPS10, RPS12, RPS13, RPS14, RPS15, RPS15A, RPS16, RPS17, RPS18, RPS19, RPS19BP1, RPS20, RPS21, RPS23, RPS24, RPS25, RPS27, RPS27L, RPS29
RPS3, RPS3A, RPS4X, RPS4Y1, RPS5, RPS6, RPS6KA1, RPS6KA5, RPS7, RPS9, RPSA, RRAD, RRAGA, RRAGC, RRAS2, RRBP1, RRM1, RRM2, RRM2B, RRN3, RRP1, RRP12, RRP15, RRP8, RRP9, RRS1, RSF1, RSL1D1, RSL24D1, RSPRY1, RSU1, RTCA, RTCB, RTF2, RTL8C, RTN1, RTN3, RTN4RL2, RTRAF, RUNX1, RUSC1, RUVBL1, RUVBL2, S100A1, S100A10, S100A11, S100A12, S100A13, S100A14, S100A2
S100A4, S100A6, S100A7, S100A8, S100B, S100P, S1PR1, S1PR2, S1PR4, SAA1, SAA2, SACM1L, SAE1, SAMD9, SAMD9L, SAMHD1, SAMM50, SAR1A, SAR1B, SARNP, SARS1, SARS2, SART3, SASH3, SBDS, SBNO1, SBSN, SBSPON, SCAF4, SCAI, SCAMP1, SCAMP2, SCAMP3, SCAMP4, SCARB1, SCARB2, SCCPDH, SCD, SCFD1, SCG2, SCIN, SCLY, SCO1, SCP2, SCPEP1, SCRIB, SCRN1, SCYL1, SCYL2, SCYL3
SDC1, SDC2, SDC3, SDC4, SDCBP, SDCBP2, SDF2, SDF2L1, SDHA, SDHAF2, SDHB, SDSL, SEC11A, SEC14L1, SEC14L2, SEC16A, SEC22A, SEC22B, SEC23B, SEC23IP, SEC24B, SEC24C, SEC31A, SEC61A1, SEC61B, SEC61G, SECTM1, SEH1L, SEL1L, SELENBP1, SELENOF, SELENOI, SELENOO, SELP, SELPLG, SEMA3A, SEMA3B, SEMA3C, SEMA3D, SEMA3F, SEMA4A, SEMA4C, SEMA4D, SEMG1, SEPHS1, SEPTIN1, SEPTIN10, SEPTIN11, SEPTIN2, SEPTIN4
SEPTIN6, SEPTIN7, SEPTIN8, SERBP1, SERINC2, SERINC3, SERINC5, SERPINA1, SERPINA3, SERPINA6, SERPINB12, SERPINB2, SERPINB3, SERPINB4, SERPINB5, SERPINB6, SERPINB8, SERPINB9, SERPINC1, SERPIND1, SERPINE1, SERPINE2, SERPINF1, SERPINH1, SESTD1, SET, SETBP1, SETX, SF3A1, SF3A2, SF3A3, SF3B1, SF3B2, SF3B3, SF3B4, SF3B5, SF3B6, SFN, SFRP1, SFRP4, SFT2D1, SFT2D2, SFTPB, SFXN1, SFXN2, SFXN3, SGCB, SGCD, SGCE, SGPL1
SGSH, SGTA, SGTB, SH2D1A, SH2D2A, SH3BGRL, SH3BGRL2, SH3BGRL3, SH3BP4, SH3GL1, SH3GLB1, SH3KBP1, SHB, SHC1, SHCBP1, SHISA2, SHISA3, SHMT1, SHMT2, SHOC2, SHPK, SHROOM2, SHROOM3, SHTN1, SIAE, SIGIRR, SIGLEC1, SIL1, SIM2, SIN3A, SIPA1, SIRPA, SIRT5, SIT1, SKIC2, SKIL, SKP1, SLA2, SLC11A2, SLC12A1, SLC12A2, SLC12A4, SLC12A7, SLC12A9, SLC15A1, SLC15A4, SLC15A5, SLC16A1, SLC16A10, SLC16A2
SLC16A3, SLC16A4, SLC16A6, SLC16A7, SLC17A5, SLC19A1, SLC19A2, SLC1A1, SLC1A4, SLC20A1, SLC20A2, SLC22A13, SLC22A23, SLC22A5, SLC23A2, SLC25A10, SLC25A12, SLC25A13, SLC25A22, SLC25A3, SLC25A37, SLC25A4, SLC25A40, SLC25A5, SLC25A6, SLC26A2, SLC26A6, SLC27A3, SLC29A1, SLC29A2, SLC2A1, SLC2A12, SLC2A5, SLC2A6, SLC30A1, SLC30A7, SLC31A1, SLC33A1, SLC34A2, SLC35E1, SLC35F2, SLC35F5, SLC35F6, SLC37A2, SLC38A1, SLC38A3, SLC38A4, SLC38A5, SLC38A9, SLC39A1
SLC39A10, SLC39A11, SLC39A14, SLC39A3, SLC39A4, SLC39A6, SLC39A7, SLC3A2, SLC43A1, SLC43A2, SLC44A1, SLC44A2, SLC44A4, SLC45A2, SLC46A1, SLC49A4, SLC4A1AP, SLC4A2, SLC4A7, SLC4A8, SLC52A3, SLC5A6, SLC67A1, SLC6A14, SLC6A6, SLC6A9, SLC7A1, SLC7A11, SLC7A2, SLC7A3, SLC7A4, SLC7A5, SLC7A6, SLC8A1, SLC9A6, SLCO4A1, SLCO4C1, SLFN12, SLFN13, SLFN5, SLIRP, SLIT1, SLIT2, SLIT3, SLITRK4, SLITRK6, SLK, SMAD3, SMAD5, SMAGP
SMAP, SMAP1, SMARCA1, SMARCA2, SMARCA4, SMARCAD1, SMARCB1, SMARCC1, SMARCC2, SMARCD1, SMARCD2, SMARCD3, SMARCE1, SMC1A, SMC2, SMC3, SMC4, SMG1, SMG8, SMG9, SMIM2, SMIM5, SMN1, SMOC1, SMS, SMYD5, SNAP23, SNAP25, SNAP29, SNAPIN, SNCA, SNCG, SND1, SNED1, SNF8, SNRNP200, SNRNP40, SNRNP70, SNRPA, SNRPA1, SNRPB, SNRPB2, SNRPC, SNRPD1, SNRPD3, SNRPE, SNRPF, SNRPG, SNTB1, SNTB2
SNU13, SNUPN, SNW1, SNX12, SNX17, SNX18, SNX2, SNX24, SNX27, SNX3, SNX33, SNX4, SNX5, SNX6, SNX8, SNX9, SOAT1, SOD1, SOD2, SOD3, SORBS1, SORD, SORL1, SORT1, SOSTDC1, SOX6, SPA17, SPAG9, SPANXC, SPARC, SPAST, SPATS2L, SPC25, SPCS1, SPCS2, SPCS3, SPEF2, SPG21, SPIN3, SPIN4, SPINT2, SPMIP10, SPN, SPO11, SPOCK1, SPOCK2, SPON1, SPON2, SPP1, SPP2
SPPL2A, SPR, SPRED1, SPRY2, SPRY4, SPRYD4, SPRYD7, SPTA1, SPTAN1, SPTB, SPTBN1, SPTBN2, SPTBN4, SPTLC1, SPTLC2, SQOR, SQSTM1, SRA1, SRC, SRGAP2, SRGN, SRI, SRM, SRP19, SRP54, SRP68, SRP72, SRP9, SRPX, SRPX2, SRR, SRRM1, SRRM2, SRRM5, SRRT, SRSF1, SRSF10, SRSF2, SRSF3, SRSF4, SRSF5, SRSF6, SRSF7, SRXN1, SSB, SSBP1, SSH2, SSR1, SSR3, SSR4
ST14, ST3GAL1, ST3GAL4, ST6GAL1, STAC3, STAG2, STAM, STAM2, STAMBP, STAMBPL1, STARD3, STARD3NL, STAT2, STAT3, STAT5A, STAT5B, STAU1, STC1, STC2, STEAP3, STIM1, STING1, STIP1, STK10, STK16, STK24, STK25, STK26, STK3, STK38, STK38L, STK39, STK40, STMN1, STMN2, STOM, STRA6, STRAP, STRIP2, STUB1, STX10, STX16, STX1A, STX2, STX3, STX4, STX5, STX6, STX7, STX8
STXBP1, STXBP2, STXBP3, STXBP6, SUCLA2, SUCLG1, SUCLG2, SUDS3, SUGT1, SULF1, SULF2, SULT1A1, SULT1A4, SULT1B1, SULT1C2, SULT1E1, SUMF2, SUMO2, SUMO3, SUPT16H, SUPT4H1, SUPT5H, SURF1, SURF4, SUSD2, SUSD3, SV2A, SVEP1, SVIL, SVIP, SWAP70, SYAP1, SYF2, SYK, SYMPK, SYNCRIP, SYNE2, SYNGR1, SYNGR2, SYNPO, SYPL1, SYS1, SYT1, SYT7, TACSTD2, TAF10, TAF15, TAF1C, TAF9B, TAGLN
TAGLN2, TAGLN3, TALDO1, TAMM41, TANC1, TANK, TAOK1, TAOK3, TAP1, TAP2, TAPBP, TARDBP, TARS1, TAS1R1, TAX1BP1, TAX1BP3, TBATA, TBC1D10A, TBC1D10B, TBC1D10C, TBC1D2, TBC1D24, TBC1D4, TBC1D9B, TBCA, TBCB, TBCC, TBCD, TBK1, TBL1XR1, TBL2, TBL3, TBPL1, TBRG4, TBX6, TBXAS1, TCEA1, TCIRG1, TCOF1, TCP1, TECR, TECTA, TELO2, TENM1, TENM2, TENM3, TENM4, TEP1, TERF2IP, TES
TESC, TEX10, TFAM, TFAP4, TFB2M, TFCP2, TFEB, TFG, TFPI2, TFRC, TGFA, TGFB1, TGFB1I1, TGFB2, TGFB3, TGFBR1, TGFBR3, TGFBRAP1, TGM2, TGM3, TGM5, TGM6, THADA, THBD, THBS1, THBS2, THBS3, THBS4, THEM6, THEMIS, THG1L, THNSL2, THOC1, THOC2, THOC3, THOC5, THOC6, THOC7, THOP1, THRAP3, THUMPD2, THUMPD3, THY1, THYN1, TIGAR, TIMM13, TIMM23, TIMM44, TIMM8A, TIMM8B
TIMM9, TIMP2, TIMP3, TINAGL1, TIPRL, TJP1, TJP2, TJP3, TK1, TKFC, TKT, TLE3, TLE4, TLN1, TLN2, TLR2, TLR3, TM4SF1, TM7SF3, TM9SF2, TMA16, TMBIM1, TMC4, TMC5, TMC6, TMC7, TMC8, TMCC1, TMCO1, TMED1, TMED10, TMED3, TMED4, TMED5, TMED9, TMEM100, TMEM106B, TMEM109, TMEM11, TMEM119, TMEM120A, TMEM126A, TMEM138, TMEM147, TMEM14C, TMEM163, TMEM165, TMEM167A, TMEM168, TMEM184A
TMEM192, TMEM200A, TMEM205, TMEM209, TMEM214, TMEM222, TMEM230, TMEM237, TMEM238, TMEM243, TMEM245, TMEM256, TMEM258, TMEM30A, TMEM30B, TMEM33, TMEM38A, TMEM41B, TMEM43, TMEM47, TMEM50A, TMEM50B, TMEM54, TMEM59, TMEM63A, TMEM63B, TMEM65, TMEM68, TMEM70, TMEM87A, TMEM97, TMEM9B, TMF1, TMIGD2, TMPO, TMPRSS4, TMPRSS7, TMSB10, TMT1A, TMUB1, TMX1, TMX2, TMX3, TNC, TNFAIP6, TNFAIP8, TNFAIP8L1, TNFRSF10A, TNFRSF10B, TNFRSF10D
TNFRSF11B, TNFRSF12A, TNFRSF17, TNFRSF1A, TNFRSF21, TNFRSF6B, TNIP1, TNKS1BP1, TNNC1, TNNT3, TNPO1, TNPO3, TNS3, TNXB, TOE1, TOGARAM2, TOLLIP, TOM1, TOM1L2, TOMM20, TOMM22, TOMM34, TOMM40, TOMM6, TOMM7, TOMM70, TOP1, TOP1MT, TOP2A, TOP3A, TOR1A, TOR1AIP1, TOR1AIP2, TOR1B, TOR2A, TOR3A, TOR4A, TP53I3, TP53RK, TPBG, TPCN1, TPD52, TPD52L1, TPD52L2, TPH2, TPI1, TPK1, TPM1, TPM2, TPM3
TPMT, TPP1, TPP2, TPPP, TPPP3, TPRKB, TPRN, TPST1, TPT1, TRA2A, TRA2B, TRABD2A, TRADD, TRAF2, TRAF7, TRAM1, TRAP1, TRAPPC1, TRAPPC11, TRAPPC2L, TRAPPC3, TRAPPC4, TRAPPC5, TRAPPC6B, TRAPPC8, TRAT1, TRHDE, TRIB1, TRIL, TRIM14, TRIM16, TRIM21, TRIM23, TRIM25, TRIM28, TRIM3, TRIM32, TRIM33, TRIM56, TRIM72, TRIM75, TRIO, TRIOBP, TRIP10, TRIP6, TRMT1, TRMT1L, TRMT6, TRMT61A, TROAP
TRPM4, TRPT1, TRPV2, TRPV4, TRRAP, TSBP1, TSC22D1, TSFM, TSG101, TSGA10, TSKU, TSNAX, TSPAN10, TSPAN14, TSPAN15, TSPAN3, TSPAN32, TSPAN33, TSPAN4, TSPAN5, TSPAN6, TSPAN8, TSPAN9, TSPO, TSPY10, TSPYL5, TSR1, TST, TTC1, TTC27, TTC29, TTC33, TTC38, TTC7A, TTC7B, TTC9, TTC9C, TTI1, TTL, TTLL12, TTLL4, TTN, TTYH2, TTYH3, TUBA1B, TUBA1C, TUBA3E, TUBA4A, TUBAL3, TUBB
TUBB2A, TUBB2B, TUBB3, TUBB4A, TUBB4B, TUBB6, TUBB8, TUBG1, TUBGCP2, TUBGCP3, TUFM, TUSC2, TUT4, TWF1, TWF2, TXLNA, TXN, TXNDC12, TXNDC17, TXNDC5, TXNIP, TXNL4B, TXNRD1, TYK2, TYMP, TYRO3, TYROBP, TYRP1, U2AF1L4, U2SURP, UACA, UAP1, UAP1L1, UBA1, UBA2, UBA3, UBA5, UBA52, UBA6, UBA7, UBAC1, UBAC2, UBAP2, UBAP2L, UBASH3A, UBASH3B, UBB, UBE2A, UBE2C, UBE2D3
UBE2G1, UBE2H, UBE2I, UBE2K, UBE2L3, UBE2L6, UBE2M, UBE2N, UBE2O, UBE2R2, UBE2S, UBE2T, UBE2V2, UBE2Z, UBE3A, UBE4A, UBE4B, UBL3, UBL4A, UBL7, UBP1, UBQLN1, UBQLN2, UBR1, UBR2, UBR4, UBR5, UBTD1, UBTD2, UBTF, UBTFL1, UBXN1, UBXN6, UBXN7, UCHL3, UCHL5, UCK2, UEVLD, UFC1, UFD1, UFL1, UFM1, UGCG, UGDH, UGGT1, UGP2, UGT1A6, UHRF1, ULBP1, ULBP2
ULBP3, ULK3, UMPS, UNC119B, UNC13D, UNC5A, UPF1, UPK1B, UPP1, UQCC1, UQCR11, UQCRB, UQCRC2, UQCRFS1, UQCRFS1P1, UQCRH, UQCRQ, URB1, URB2, UROD, USH1C, USO1, USP10, USP14, USP15, USP19, USP24, USP34, USP39, USP5, USP6NL, USP7, USP9X, UTP15, UTP18, UTP20, UTP23, UTP3, UTRN, UVRAG, UXS1, UXT, VAC14, VAMP2, VAMP4, VAMP5, VAMP7, VAMP8, VANGL1, VAPA
VAPB, VARS1, VASH1, VASP, VAT1, VAV1, VAV2, VBP1, VCAM1, VCAN, VCL, VCP, VDAC1, VDAC2, VDAC3, VGF, VIL1, VILL, VIM, VIT, VKORC1, VKORC1L1, VLDLR, VMA21, VMP1, VPS11, VPS13A, VPS13C, VPS16, VPS18, VPS25, VPS26B, VPS28, VPS29, VPS33A, VPS35, VPS35L, VPS36, VPS37B, VPS37D, VPS45, VPS4A, VPS4B, VPS50, VPS51, VPS53, VPS9D1, VRK1, VSNL1, VTA1
VTCN1, VTI1A, VTI1B, VTN, VWA1, VWA2, VWF, WARS1, WASF2, WASHC4, WASHC5, WASL, WBP1L, WBP2, WDFY1, WDFY3, WDHD1, WDR1, WDR11, WDR12, WDR18, WDR20, WDR26, WDR36, WDR4, WDR43, WDR45, WDR45B, WDR48, WDR6, WDR7, WDR74, WDR77, WDR81, WDR91, WEE1, WFDC1, WFS1, WLS, WNK1, WNT1, WNT16, WNT5A, WNT5B, WNT6, WRAP73, WTAP, WWP1, WWP2, XAB2
XAGE1B, XDH, XIRP2, XPNPEP1, XPNPEP3, XPO1, XPO4, XPO5, XPO7, XPOT, XPR1, XRCC5, XRCC6, XRN2, XYLB, YARS1, YARS2, YBX1, YBX2, YBX3, YES1, YIF1A, YIF1B, YIPF3, YIPF4, YIPF5, YIPF6, YKT6, YOD1, YPEL5, YRDC, YTHDC2, YTHDF1, YTHDF2, YWHAB, YWHAE, YWHAG, YWHAH, YWHAQ, YWHAZ, ZAP70, ZBED6, ZC3H15, ZC3H18, ZC3HAV1, ZCCHC3, ZCCHC8, ZDHHC14, ZDHHC20, ZDHHC9
ZFAND1, ZFAND4, ZFP36L1, ZFPL1, ZFR, ZFYVE16, ZG16B, ZGRF1, ZMPSTE24, ZMYM6, ZNF169, ZNF185, ZNF19, ZNF207, ZNF214, ZNF225, ZNF326, ZNF407, ZNF480, ZNF512, ZNF625, ZNF687, ZNRD2, ZNRF2, ZPR1, ZRANB1, ZRANB3, ZSCAN26, ZW10, ZYX, ZZEF1

Category: Brain cancer cells (part 2 of 2)